Microbial metabolism in diverse environments (SABIO-RK pathway) (part 4 of 5)

465. NAD+ + Coenzyme A + 2-Oxoglutarate <-> NADH + H+ + CO2 + Succinyl-CoA
   dihydrolipoyl dehydrogenase (EC 1.2.4.2 2.3.1.61 1.8.1.4): Acrididae; Azotobacter vinelandii P18925, sucA (P20707), sucB (P20708); Columba sp.; Corynebacterium glutamicum; Escherichia coli lpdA (P0A9P0), sucA (P0AFG3), sucB (P0AFG6); Fasciola hepatica; Homo sapiens DLD (P09622), DLST (P36957), OGDH (Q02218); Lucilia sericata; Oncorhynchus mykiss; Rattus norvegicus Dlst (Q01205), Ogdh (Q5XI78), Dld (Q6P6R2); Solanum tuberosum P80503, P81895, P81896; Sus scrofa OGDH (F1SSH8), DLD (P09623), DLST (Q9N0F1); Xenopus laevis ogdh (Q6P6Z8)
   dihydrolipoyl dehydrogenase (EC 1.2.4.4 2.3.1.168 1.8.1.4): Homo sapiens; Rattus norvegicus Bckdha (P11960), Bckdhb (P35738), Dld (Q6P6R2), Dbt (Q99PU6)
   oxoglutarate dehydrogenase (succinyl-transferring) (EC 1.2.4.2): Solanum tuberosum P81895; Teladorsagia circumcincta
   activators (+): ADP; Ca2+
   inhibitors (-): 2-Oxobutyrate; 2-Oxoleucine; 3-Methyl-2-oxopentanoate; 3-Oxoglutarate; 4-Methyl-2-oxopentanoate; 4-Methylthio-2-oxobutanoate; ATP; EGTA; Ethylenediaminetetraacetic acid; Fumarate; Glutarate; Glyoxylate; Maleate; Malonate; N-Oxaloglycine; Oxaloacetate; Oxomalonate; Pyridine 2,5-dicarboxylate; Succinate; alpha-Ketovaline
   cofactors: Ca2+; Mg2+; Strontium; Thiamine diphosphate
466. L-Serine + Glyoxylate <-> Glycine + 3-Hydroxypyruvate
   serine---glyoxylate transaminase (EC 2.6.1.45): Arabidopsis thaliana AGT1 (Q56YA5); Hyphomicrobium methylovorum sgaA (O08374)
   cofactors: Pyridoxal phosphate
467. H2O + 2-Hydroxy-6-oxo-6-(2-hydroxyphenyl)-hexa-2,4-dienoate <-> 2-Hydroxy-2,4-pentadienoate + Salicylate
468. 2 H+ + Trichloroethene <-> HCl + cis-1,2-Dichloroethene
469. 2 H+ + Trichloroethene <-> HCl + trans-1,2-Dichloroethene
470. Acetyl-CoA + Succinyl-CoA <-> Coenzyme A + 3-Oxoadipyl-CoA
   3-oxoadipyl-CoA thiolase (EC 2.3.1.174): Pseudomonas sp. pcaF (Q8VPF1)
471. Acetyl-CoA + L-2,4-Diaminobutanoate <-> Coenzyme A + N-gamma-Acetyldiaminobutyrate
472. Acetyl-CoA + Acrylate <-> Acetate + Acryloyl-CoA
   glutaconate CoA-transferase (EC 2.8.3.12): Acidaminococcus fermentans gctA (Q59111), gctB (Q59112)
473. Acetyl-CoA + Formate <-> Pyruvate + Coenzyme A
   formate C-acetyltransferase (EC 2.3.1.54): Enterococcus faecalis; Lactococcus lactis subsp. cremoris; Lactococcus lactis subsp. lactis pfl (O32797); Streptococcus bovis pfl (O66391); Streptococcus mutans pfl (Q59934)
   inhibitors (-): Glyceraldehyde 3-phosphate; Glycerone phosphate
474. Phosphate + Acetyl-CoA <-> Coenzyme A + Acetyl phosphate
   phosphate acetyltransferase (EC 2.3.1.8): Escherichia coli pta (P0A9M8); Lactococcus lactis subsp. cremoris; Lactococcus lactis subsp. lactis; Methanosarcina thermophila pta (P38503)
   phosphate butyryltransferase (EC 2.3.1.19): Clostridium acetobutylicum
475. 2 Acetyl-CoA <-> Coenzyme A + Acetoacetyl-CoA
   acetyl-CoA C-acetyltransferase (EC 2.3.1.9): Arabidopsis thaliana PED1 (Q56WD9); Candida tropicalis PACTA (Q12598); Clostridium acetobutylicum thlA (P45359); Enterococcus faecalis EF_1364 (Q835L3), mvaE (Q9FD70); Helianthus annuus; Homo sapiens ACAT1 (P24752); Rattus norvegicus Acat1 (P17764), Acat2 (Q5XI22); Rhizobium sp. (Cicer); Sus scrofa LCTHIO (Q9TUF6); Thermus thermophilus; Zoogloea ramigera
   acetyl-CoA C-acyltransferase (EC 2.3.1.16): Candida tropicalis P33290; Escherichia coli fadA (P21151), fadB (P21177); Helianthus annuus; Mycobacterium tuberculosis fadA5 (I6XHI4), fadA6 (I6XHJ3); Rattus norvegicus Acaa1b (P07871), Scp2 (P11915), Acaa2 (P13437), Acaa1a (P21775)
   [acyl-carrier-protein] S-acetyltransferase (EC 2.3.1.38): Streptomyces collinus
   activators (+): K+; KCl; NaCl
   cofactors: Mg2+
476. Acetyl-CoA + N6-Hydroxy-L-lysine <-> Coenzyme A + N6-Acetyl-N6-hydroxy-L-lysine
477. L-Serine + Acetyl-CoA <-> Coenzyme A + O-Acetyl-L-serine
   serine O-acetyltransferase (EC 2.3.1.30): Arabidopsis thaliana SAT3 (Q39218), SAT5 (Q42538), SAT1 (Q42588), SAT2 (Q8S895), SAT4 (Q8W2B8); Escherichia coli cysE (P0A9D4), cysE (P0A9D5), cysE (P0A9D6); Haemophilus influenzae cysE (P43886); Trypanosoma cruzi SAT (Q9BKB1)
   Acyltransferases (EC 2.3.1): Schizosaccharomyces pombe cys2 (Q10341)
   inhibitors (-): Cysteine; Glycine; L-Cysteine; S-Methyl-L-cysteine; desulfo-CoA
478. (3S)-Citryl-CoA <-> Acetyl-CoA + Oxaloacetate
479. 4,5-Dihydroxyphthalate <-> CO2 + 3,4-Dihydroxybenzoate
480. NAD+ + L-Lactate <-> Pyruvate + NADH + H+
   L-lactate dehydrogenase (EC 1.1.1.27): Acholeplasma laidlawii; Anas platyrhynchos LDHB (P13743); Bacillus subtilis ldh (P13714); Bos taurus LDHA (P19858), LDHB (Q5E9B1); Bufo calamita; Enterococcus faecalis ldh2 (Q838C9), ldh1 (Q839C1); Escherichia coli metB (P00935); Gallus gallus LDHB (P00337), LDHA (P00340); Geobacillus stearothermophilus ldh (P00344); Hippoglossus stenolepis; Homo sapiens LDHA (P00338), LDHB (P07195); Ipomoea batatas; Lactobacillus brevis; Lactobacillus casei ldh (P00343); Lactobacillus curvatus; Lactobacillus helveticus ldh (O32765); Lactobacillus pentosus ldh (P56511); Lactobacillus plantarum ldh1 (P56512); Lactococcus lactis ldh (A2RKA4), ldh (D8KFT1), ldh (P0CI34); Lactococcus lactis subsp. cremoris ldh1 (P04034), ldh2 (P0C2T6), ldh (P0CI34); Lactococcus lactis subsp. lactis ldh1 (Q01462), ldh3 (Q9CGG8), ldh2 (Q9CII4); Leuconostoc mesenteroides; Meleagris gallopavo; Molinema dessetae; Mus musculus; Oenococcus oeni; Oryctolagus cuniculus LDHB (P13490), LDHA (P13491); Pediococcus damnosus; Pediococcus pentosaceus; Phasianus colchicus; Plasmodium berghei; Plasmodium falciparum P13774, Q27743, Q6VVP7, LDH-P (Q71T02), Q76NM3; Plasmodium malariae Q6JH31; Plasmodium ovale Q6JH32; Plasmodium vivax LDH (Q4PRK9), Q6JH30; Pterocnemia pennata; Rana catesbeiana; Rana perezi; Rattus norvegicus; Schistosoma mansoni; Sphyraena argentea ldha (O13276); Sphyraena barracuda; Sphyraena idiastes ldha (O13277); Sphyraena lucasana ldha (O13278); Squalus acanthias ldha (P00341); Streptococcus mutans ldh (P26283); Streptococcus pyogenes; Streptococcus pyogenes serotype M49 ldh (B5XLJ8); Struthio camelus; Sus scrofa LDHB (P00336); Thunnus sp.; Toxoplasma gondii
   D-lactate dehydrogenase (EC 1.1.1.28): Rattus norvegicus
   With NAD(+) or NADP(+) as acceptor (EC 1.1.1): Lactobacillus confusus P14295
   activators (+): 2-Oxoglutarate; Co2+; FDP; Fructose 1,6-bisphosphate; Mn2+; Oxamate; Phosphate
   inhibitors (-): 1,1'-Dideoxygossylic acid; 2-Oxoglutarate; 3-Pyridinealdehyde dinucleotide; 7-Benzoyl-2,3-dihydroxy-6-methyl-4-n-propyl-1-naphthoic acid; ADP; ATP; Cupric sulfate; Deamino-NAD+; Gossylic iminolactone; Gossylic lactone; Gossylic nitrile 1,1'-diacetate; Gossylic nitrile 1,1'-divalerate; Gossypol; Hycanthone; Mercuric chloride; N-4-Methylbenzyloxamic acid; Oxalate; Oxamate; Phosphate; Phosphoenolpyruvate; p-Hydroxymercuribenzoate; thio-NAD+
   cofactors: Mg2+
481. L-Malyl-CoA <-> Acetyl-CoA + Glyoxylate
   malyl-CoA lyase (EC 4.1.3.24): Haloarcula marismortui aceB (Q5V0X0), citE1 (Q5V463); Rhodobacter sphaeroides mcl1 (Q3J5L6)
   cofactors: Mg2+
482. D-Ribose 5-phosphate <-> D-Ribulose 5-phosphate
   glucose-6-phosphate isomerase (EC 5.3.1.9): Lactobacillus casei
   ribose-5-phosphate isomerase (EC 5.3.1.6): Escherichia coli rpiA (P0A7Z0), rpiB (P37351); Mycobacterium tuberculosis rpiB (P9WKD7); Saccharomyces cerevisiae RKI1 (Q12189); Spinacia oleracea Q8RU73
   activators (+): Ethylamine
   inhibitors (-): 3-Phospho-D-glycerate; 4-Phospho-D-erythronate; Arabinose 5-phosphate; D-5-Phosphoribonic acid; D-Allose 6-phosphate; D-Arabinose 5-phosphate; D-Erythronic acid; D-Erythrose 4-phosphate; D-Psicose 6-phosphate; D-Xylulose 5-phosphate; Erythrose-4-phosphate; Fructose 6-phosphate; Malonate; Phosphate
483. ATP + D-Ribose 5-phosphate <-> AMP + 5-Phospho-alpha-D-ribose 1-diphosphate
   ribose-phosphate diphosphokinase (EC 2.7.6.1): Bacillus subtilis prs (P14193); Escherichia coli prs (P0A717); Homo sapiens PRPS1 (P60891); Methanocaldococcus jannaschii prs (Q58761); Mycobacterium tuberculosis prs (P9WKE3); Rattus norvegicus Prpsap2 (O08618), Prps2 (P09330), Prps1 (P60892), Prpsap1 (Q63468); Salmonella typhimurium prs (P0A1V6); Spinacia oleracea PRS4 (Q9XGA1)
   activators (+): Mg2+; Phosphate
   inhibitors (-): ADP; Ca2+; GDP; alpha,beta-Methylene ATP
   cofactors: Mg2+; Mn2+; Phosphate
484. NAD+ + H2O + 2-Naphthaldehyde <-> NADH + H+ + 2-Naphthoic acid
   aldehyde dehydrogenase (NAD+) (EC 1.2.1.3): Homo sapiens ALDH2 (P05091)
485. 2-Naphthaldehyde <-> 4-Formylsalicylic acid
486. Glycerate 3-phosphate + NAD+ <-> NADH + H+ + 3-Phosphohydroxypyruvate
   phosphoglycerate dehydrogenase (EC 1.1.1.95): Escherichia coli serA (P0A9T0); Homo sapiens
   inhibitors (-): Serine
487. O2 + 3,4-Dihydroxyfluorene <-> 2-Hydroxy-4-(1-oxo-1,3-dihydro-2H-inden-2-ylidene)-but-2-enoic acid
488. O2 + 1,2-Dihydroxyfluorene <-> 2-Hydroxy-4-(2-oxo-1,3-dihydro-2H-inden-1-ylidene)but-2-enoic acid
489. H2O + 2-Oxo-2,3-dihydrofuran-5-acetate <-> 3-Oxoadipate
490. Succinyl-CoA + 3-Oxoadipate <-> Succinate + 3-Oxoadipyl-CoA
   3-oxoadipate CoA-transferase (EC 2.8.3.6): Pseudomonas sp. catJ (Q8VPF2), catI (Q8VPF3)
491. Acetate + Succinyl-CoA <-> Acetyl-CoA + Succinate
   succinyl-CoA:acetate CoA-transferase (EC 2.8.3.18): Acetobacter aceti B3EY95
492. Phosphoenolpyruvate <-> 3-Phosphonopyruvate
493. Phosphoenolpyruvate + Sulfite <-> (2R)-2-Phospho-3-sulfolactate
   phosphosulfolactate synthase (EC 4.4.1.19): Methanocaldococcus jannaschii comA (Q57703)
   cofactors: Mg2+
494. Tribromobisphenol A <-> Dibromobisphenol A + Hydrobromic acid
495. O2 + 4-Methylcatechol <-> 3-Methyl-cis,cis-hexadienedioate
   catechol 1,2-dioxygenase (EC 1.13.11.1): Candida albicans HQD2 (P86029)
496. O2 + 4-Methylcatechol <-> 2-Hydroxy-5-methyl-cis,cis-muconic semialdehyde
497. NAD+ + H2O + p-Cumic aldehyde <-> NADH + H+ + p-Cumate
498. H2O + O2 + Sulfite <-> Sulfate + H2O2
499. AMP + Oxidized glutathione + Sulfite <-> Adenylylsulfate + 2 Reduced glutathione
   adenylyl-sulfate reductase (glutathione) (EC 1.8.4.9): Lemna minor lapr (Q9SCA0)
   inhibitors (-): AMP
500. H+ + NADPH + O2 + 3,4-Dihydroxybenzoate <-> H2O + NADP+ + CO2 + Benzene-1,2,4-triol
501. O2 + 3,4-Dihydroxybenzoate <-> 3-Carboxy-cis,cis-muconate
502. NH3 + 3,4-Dihydroxybenzoate <-> 2 H+ + O2 + 4-Aminobenzoate
503. O2 + 3,4-Dihydroxybenzoate <-> 4-Carboxy-2-hydroxymuconate semialdehyde
504. 2 Reduced glutathione + 2,3,6-Trichlorohydroquinone <-> Oxidized glutathione + HCl + 2,6-Dichlorohydroquinone
505. 2 Reduced glutathione + 2,5-Dichlorohydroquinone <-> Oxidized glutathione + HCl + Chlorohydroquinone
506. 2-Hydroxy-1,4-benzoquinone <-> H2O + 1,4-Benzoquinone
507. NAD+ + Formate <-> NADH + H+ + CO2
   formate dehydrogenase (EC 1.17.1.9): Candida boidinii FDH1 (O13437)
   inhibitors (-): Cyanide; Thiocyanate
508. Formate + Coenzyme F420 <-> CO2 + Reduced coenzyme F420
   formate dehydrogenase (EC 1.17.1.9): Methanobacterium formicicum
509. Formate + 2-Hydroxy-2,4-pentadienoate <-> H2O + 2-Hydroxymuconate semialdehyde
510. Formate + Coenzyme F420 <-> H+ + CO2 + Reduced coenzyme F420
   formate dehydrogenase (EC 1.17.1.9): Methanobacterium formicicum
511. ATP + Formate + 5,6,7,8-Tetrahydrofolate <-> ADP + Phosphate + 10-Formyltetrahydrofolate
   formate---tetrahydrofolate ligase (EC 6.3.4.3): Leishmania major FTHS (Q4Q735); Methylobacterium extorquens fhs (Q83WS0); Pisum sativum; Sus scrofa
   inhibitors (-): 2,4-Diamino-6-(3,4-dichlorophenoxy)-quinazoline; 2,4-Diamino-6-benzyl-5-(3-phenylpropyl)-pyrimidine; 5,10-CO-THF; Methotrexate
512. Trimethylamine N-oxide <-> Formaldehyde + Dimethylamine
513. 2,4,6/3,5-Pentahydroxycyclohexanone <-> H2O + 3,5/4-Trihydroxycyclohexa-1,2-dione
514. H2O + Allantoate <-> CO2 + NH3 + Ureidoglycine
   allantoate deiminase (EC 3.5.3.9): Glycine max; Oryza sativa
515. H2O + Allantoate <-> Urea + (-)-Ureidoglycolate
   allantoicase (EC 3.5.3.4): Burkholderia cepacia alc (Q39F96); Chlamydomonas reinhardtii EZY3 (P82678); Xenopus laevis allc (Q9W6S5)
   inhibitors (-): Acetopyruvate; Benzoylpyruvate; Glyoxylate; Maleamate; N-Ac-Phe-pyruvate; NH4+
516. H2O + 4-Hydroxyaniline <-> NH3 + 1,4-Benzoquinone
517. L-Serine + 5,6,7,8-Tetrahydromethanopterin <-> H2O + Glycine + 5,10-Methylenetetrahydromethanopterin
518. O2 + 4-Sulfocatechol <-> 3-Sulfomuconate
519. H2O + N-(6-Aminohexanoyl)-6-aminohexanoate <-> 2 6-Aminohexanoate
520. O2 + 2 4-Chlorophenoxyacetate <-> 2 Glyoxylate + 2 4-Chlorophenol
521. H+ + NADPH + O2 + 2,4-Dichlorophenol <-> H2O + NADP+ + 3,5-Dichlorocatechol
522. Acetate + 2-Hydroxy-2,4-pentadienoate <-> H2O + 2-Hydroxy-6-keto-2,4-heptadienoate
523. ATP + Coenzyme A + Acetate <-> Diphosphate + AMP + Acetyl-CoA
   acetate---CoA ligase (EC 6.2.1.1): Bacillus subtilis acsA (P39062); Escherichia coli acs (P27550), acs (Q8FAY8), acs (Q8X5T5); Methanothermobacter thermautotrophicus; Methanothrix thermoacetophila acsA (A0B8F1); Saccharomyces cerevisiae ACS2 (P52910), ACS1 (Q01574); Salmonella enterica acs (Q8ZKF6)
   propionate---CoA ligase (EC 6.2.1.17): Ralstonia solanacearum prpE (Q8XZ86); Salmonella enterica
   cofactors: Mg2+
524. ATP + Coenzyme A + Acetate <-> ADP + Phosphate + Acetyl-CoA
   acetate---CoA ligase (ADP-forming) (EC 6.2.1.13): Archaeoglobus fulgidus AF_1938 (O28341), AF_1211 (O29057); Methanocaldococcus jannaschii MJ0590 (Q58010); Pyrococcus furiosus acdBI (E7FHP1), acdAI (E7FI45), acdBII (Q8TZY8), acdAII (Q8U3D6)
525. ATP + Acetate <-> ADP + Acetyl phosphate
   acetate kinase (EC 2.7.2.1): Enterococcus faecalis ackA (Q833H0); Escherichia coli ackA (P0A6A3); Lactococcus lactis subsp. cremoris; Lactococcus lactis subsp. lactis; Methanosarcina thermophila ackA (P38502)
   carbamate kinase (EC 2.7.2.2): Enterococcus faecalis arcC1 (P0A2X7), arcC2 (P59625)
   propionate kinase (EC 2.7.2.15): Salmonella typhimurium tdcD (O06961)
   activators (+): Guanidium chloride
   inhibitors (-): Adenosine 5-O-(3-thiotriphosphate); CrATP
   cofactors: Mg2+
526. NAD+ + 1-(4'-Hydroxyphenyl)ethanol <-> NADH + H+ + 4'-Hydroxyacetophenone
   4-hydroxyacetophenone monooxygenase (EC 1.14.13.84): Pseudomonas fluorescens hapE (Q93TJ5)
527. H2O + Benzamide <-> NH3 + Benzoate
528. H2O + O2 + Urate <-> H2O2 + 5-Hydroxyisourate
   factor-independent urate hydroxylase (EC 1.7.3.3): Arthrobacter globiformis uox (D0VWQ1); Bacillus subtilis pucL (O32141); Glycine max; Lysobacter sp. T-15
   inhibitors (-): NaCl; Xanthine
   cofactors: Cu2+
529. H2O + 2-Hydroxy-4,6-diamino-1,3,5-triazine <-> NH3 + 2,4-Dihydroxy-6-amino-1,3,5-triazine
530. H+ + NADPH + O2 + Cyclohexanone <-> H2O + NADP+ + 6-Hexanolide
   cyclohexanone monooxygenase (EC 1.14.13.22): Nocardia globerula; Pseudomonas fluorescens
531. ATP + L-Fuculose <-> ADP + L-Fuculose 1-phosphate
532. O2 + 2,3-Dihydroxy-p-cumate <-> 2-Hydroxy-3-carboxy-6-oxo-7-methylocta-2,4-dienoate
533. H+ + NADPH + O2 + 3-Hydroxybenzoate <-> H2O + NADP+ + 3,4-Dihydroxybenzoate
534. NADH + H+ + O2 + 3-Hydroxybenzoate <-> NAD+ + H2O + 2,5-Dihydroxybenzoate
   3-hydroxybenzoate 6-monooxygenase (EC 1.14.13.24): Klebsiella pneumoniae; Polaromonas naphthalenivorans nagX (Q3S4B7); Pseudomonas alcaligenes xlnD (Q9F131)
535. H2O + Naphthyl-2-methylene-succinyl-CoA <-> Naphthyl-2-hydroxymethyl-succinyl CoA
536. O2 + Phenanthrene-3,4-diol <-> 2-Hydroxy-2H-benzo[h]chromene-2-carboxylate
537. O2 + 3-(2,3-Dihydroxyphenyl)propanoate <-> 2-Hydroxy-6-oxonona-2,4-diene-1,9-dioate
   3-carboxyethylcatechol 2,3-dioxygenase (EC 1.13.11.16): Cupriavidus necator; Escherichia coli mhpB (P0ABR9); Rhodococcus sp.
538. ATP + 2 H+ + H2O + Reduced ferredoxin + Acetylene <-> ADP + Phosphate + Oxidized ferredoxin + Ethylene
539. O2 + 4,4'-Dihydroxy-alpha-methylstilbene <-> 4-Hydroxybenzaldehyde + 4'-Hydroxyacetophenone
540. 2-Deoxy-5-keto-D-gluconic acid 6-phosphate <-> Glycerone phosphate + 3-Oxopropanoate
541. H2O + 1,3,4,6-Tetrachloro-1,4-cyclohexadiene <-> HCl + 2,4,5-Trichloro-2,5-cyclohexadiene-1-ol
542. 1,4-Dichlorobenzene <-> Chlorobenzene
543. NAD+ + H2O + 2-Hydroxy-5-carboxymethylmuconate semialdehyde <-> NADH + H+ + 5-Carboxymethyl-2-hydroxymuconate
   With NAD(+) or NADP(+) as acceptor (EC 1.2.1): Escherichia coli
544. H2O + NADP+ + 2-Hydroxy-5-carboxymethylmuconate semialdehyde <-> H+ + NADPH + 5-Carboxymethyl-2-hydroxymuconate
545. H2O + NADP+ + 3-Methylbenzaldehyde <-> H+ + NADPH + m-Methylbenzoate
546. H2O + 4 Porphobilinogen <-> 4 NH3 + Hydroxymethylbilane
   hydroxymethylbilane synthase (EC 2.5.1.61): Escherichia coli hemC (P06983); Homo sapiens HMBS (P08397); Rattus norvegicus
547. ATP + NAD+ + FAD + 3-(2-Hydroxyphenyl)propanoate + Coenzyme A <-> NADH + Diphosphate + AMP + H+ + Acetyl-CoA + Salicylate + FADH2
548. 3-(2-Hydroxyphenyl)propanoate <-> Phenylpropanoate
549. NAD+ + 3-(2-Hydroxyphenyl)propanoate <-> NADH + H+ + 2-Coumarate
550. O2 + 1,2-Dihydroxy-7-hydroxymethylnaphthalene <-> 2-Hydroxy-7-hydroxymethylchromene-2-carboxylate
551. O2 + 1,2-Dihydroxy-8-methylnaphthalene <-> 2-Hydroxy-8-methylchromene-2-carboxylate
552. O2 + 3-Ethylcatechol <-> H+ + 2-Hydroxy-6-oxo-octa-2,4-dienoate
553. 3 H2O + 3 NADP+ + Hydrogen sulfide <-> H+ + 3 NADPH + Sulfite
554. Hydrogen sulfide + O-Acetyl-L-serine <-> L-Cysteine + Acetate
   cysteine synthase (EC 2.5.1.47): Aeropyrum pernix cysO (Q9YBL2); Arabidopsis thaliana DES1 (F4K5T2); Bacillus subtilis mccA (O05393), cysK (P37887); Caenorhabditis elegans cysl-3 (O01592), cysl-2 (O45679), cysl-1 (Q93244); Escherichia coli cysK (P0ABK5), cysK (P0ABK6), cysM (P16703); Leucaena leucocephala Cy-OAS-TL (W5S3I4); Salmonella typhimurium cysK (P0A1E3), cysM (P29848); Schizosaccharomyces pombe cys11 (O59701); Spinacia oleracea CYSK (P32260), Q00834, CYSC (Q43153); Thermus thermophilus TTHA0347 (Q5SLE6)
   inhibitors (-): Thiocyanate
   cofactors: Pyridoxal phosphate; Pyrodoxal 5'-phosphate
555. 3 H2O + 6 Oxidized ferredoxin + Hydrogen sulfide <-> 6 Reduced ferredoxin + Sulfite
   sulfite reductase (ferredoxin) (EC 1.8.7.1): Zea mays SIR (O23813), FDX3 (P27788)
556. 2-Phospho-D-glycerate <-> Phosphoenolpyruvate + H2O
   phosphopyruvate hydratase (EC 4.2.1.11): Actinomyces naeslundii; Bacillus megaterium; Bacillus subtilis eno (P37869); Bos taurus ENO3 (Q3ZC09), ENO1 (Q9XSJ4); Busycon canaliculatum; Canis familiaris Q28226; Entamoeba histolytica ENO (P51555); Escherichia coli eno (P0A6P9); Glycine max Q6RIB7; Homo sapiens ENO1 (P06733), ENO2 (P09104), ENO3 (P13929); Ilyanassa obsoleta; Lactobacillus rhamnosus; Leuconostoc mesenteroides enolA (Q1ET73); Littorina littorea; Macaca mulatta; Mercenaria mercenaria; Mus musculus Eno1 (P17182), Eno2 (P17183); Mytilus edulis; Nucella lapillus; Oncorhynchus keta; Oncorhynchus kisutch; Oryctolagus cuniculus ENO3 (P25704); Planorbis corneus; Plasmodium falciparum ENO (Q27727), ENO (Q8IJN7); Pyrococcus furiosus eno (Q8U477); Rattus norvegicus Eno1 (P04764); Ricinus communis P42896; Saccharomyces cerevisiae ENO1 (P00924), ENO2 (P00925), ERR2 (P0CX11), ERR3 (P42222); Spinacia oleracea eno (Q9LEE0); Streptococcus mutans eno (Q8DTS9); Streptococcus pneumoniae eno (Q97QS2); Streptococcus pyogenes eno (Q5XD01); Streptococcus ratti; Streptococcus salivarius; Streptococcus sanguis A0A024F8D9; Sus scrofa ENO3 (Q1KYT0); Toxoplasma gondii ENO2 (Q9BPL7), ENO1 (Q9UAE6); Trachemys scripta Q9W7L1; Trypanosoma brucei Tb10.70.4740 (Q38BV6); Ustilago maydis UMAG_03356 (A0A0D1E2E4); Xenopus laevis eno1 (P08734); Zymomonas mobilis eno (P33675)
   activators (+): ADP; AMP; Cd2+; Cu2+; Mg2+; Mn2+; Potassium bromide; Zn2+
   inhibitors (-): (E)-Phosphoenol-2-ketobutyrate; (Z)-Phosphoenol-2-ketobutyrate; 1-Hydroxycyclopropane carboxylic acid; 2-Phospho 3-butynoate; 2-Phospho 3-chloro 3-butenoate; 2-Phosphoglycolate; 3-Aminoenolpyruvate 2-phosphate; 3-Chloro 2-phospholactate; ATP; Ca2+; Cd2+; Citrate; Co2+; Cu2+; D-Phospholactate; D-Tartronate semialdehyde phosphate; Diphosphate; Disodium fluorophosphate; F-; I-; Isocitrate; L-Phospholactate; Li+; Mg2+; Mn2+; Na+; NaCl; Ni2+; Nitrate; Perchlorate; Phosphate; Thiocyanate; Zn2+
   cofactors: Co2+; Mg2+; Mn2+; Ni2+; Zn2+
557. NADH + H+ + 3-Hydroxypyruvate <-> NAD+ + Glycerate
   Acting on the CH-OH group of donors (EC 1.1): Enterococcus faecalis
   L-lactate dehydrogenase (EC 1.1.1.27): Homo sapiens; Plasmodium falciparum; Toxoplasma gondii
   hydroxypyruvate reductase (EC 1.1.1.81): Blautia hydrogenotrophica hpr (C0CMQ8); Bos taurus; Hyphomicrobium methylovorum Q59463
   D-lactate dehydrogenase (EC 1.1.1.28): Lactobacillus pentosus P26298; Lactobacillus plantarum
   glyoxylate reductase (EC 1.1.1.26): Thermococcus litoralis gyaR (Q9C4M5)
   glycerate dehydrogenase (EC 1.1.1.29): Spinacia oleracea; Zea mays
   L-serine 3-dehydrogenase (NAD+) (EC 1.1.1.387): Pseudomonas aeruginosa
   inhibitors (-): Dihydroxyfumarate
558. H2O + NADP+ + Benzaldehyde <-> H+ + NADPH + Benzoate
   aldehyde dehydrogenase (NAD+) (EC 1.2.1.3): Rattus norvegicus Aldh3a1 (P11883)
   aldehyde dehydrogenase [NAD(P)+] (EC 1.2.1.5): Homo sapiens ALDH3A1 (P30838); Saccharomyces cerevisiae
   aminobutyraldehyde dehydrogenase (EC 1.2.1.19): Escherichia coli patD (P77674)
   aldehyde dehydrogenase (NADP+) (EC 1.2.1.4): Arthrobacter nicotinovorans aldh (Q8GAK7); Escherichia coli aldB (P37685)
559. NAD+ + H2O + Benzaldehyde <-> NADH + H+ + Benzoate
   aldehyde dehydrogenase (NAD+) (EC 1.2.1.3): Equus caballus ALDH2 (P12762); Homo sapiens ALDH2 (P05091), ALDH7A1 (P49419); Rattus norvegicus Aldh1a7 (P13601), Aldh1a1 (P51647)
   aldehyde dehydrogenase [NAD(P)+] (EC 1.2.1.5): Homo sapiens; Mus musculus Aldh1a3 (Q9JHW9); Rattus norvegicus; Saccharomyces cerevisiae
   long-chain-aldehyde dehydrogenase (EC 1.2.1.48): Homo sapiens
   aminobutyraldehyde dehydrogenase (EC 1.2.1.19): Escherichia coli patD (P77674)
   L-aminoadipate-semialdehyde dehydrogenase (EC 1.2.1.31): Ctenopharyngodon idella aldh7a1 (P84463)
   fluoroacetaldehyde dehydrogenase (EC 1.2.1.69): Streptomyces cattleya SCAT_0945 (F8JX40)
   alcohol dehydrogenase (EC 1.1.1.1): Homo sapiens
560. O2 + Homogentisate <-> H2O + CO2 + Gentisate aldehyde
561. O2 + Homogentisate <-> 4-Maleylacetoacetate
   homogentisate 1,2-dioxygenase (EC 1.13.11.5): Mus musculus
562. O2 + 1,1-Dichloro-2,2-bis(4-chlorophenyl)ethylene <-> 1,1-Dichloro-2-(dihydroxy-4'-chlorophenyl)-2-(4'-chlorophenyl)ethylene
563. 2-Mercaptoethanesulfonate + 5-Methyl-5,6,7,8-tetrahydromethanopterin <-> 5,6,7,8-Tetrahydromethanopterin + 2-(Methylthio)ethanesulfonate
564. N-(7-Mercaptoheptanoyl)threonine O3-phosphate + 2-(Methylthio)ethanesulfonate <-> Methane + Coenzyme M 7-mercaptoheptanoylthreonine-phosphate heterodisulfide
565. NAD+ + H2O + 4-Hydroxy-3-methoxy-benzaldehyde <-> NADH + H+ + Vanillate
566. H2O + 2-Hydroxy-6-oxo-6-(2-hydroxyphenoxy)-hexa-2,4-dienoate <-> 2-Hydroxymuconate + Catechol
567. H2O + Mono(2-hydroxyethyl) terephthalate <-> Glycol + Terephthalate
   mono(ethylene terephthalate) hydrolase (EC 3.1.1.102): Ideonella sakaiensis ISF6_0224 (A0A0K8P8E7); Thermobifida fusca cut2 (E5BBQ3)
568. H2O + NADP+ + p-Tolualdehyde <-> H+ + NADPH + Toluate
569. H2O + 2-Hydroxy-6-oxo-(2'-aminophenyl)-hexa-2,4-dienoate <-> 2-Hydroxy-2,4-pentadienoate + Anthranilate
570. ATP + Coenzyme A + Benzoyl acetate <-> Diphosphate + AMP + Benzoyl acetyl-CoA
571. H2O + Cyclohex-1-ene-1-carboxyl-CoA <-> 2-Hydroxycyclohexane-1-carboxyl-CoA
572. 4-Hydroxyphenylglyoxylate <-> CO2 + 4-Hydroxybenzaldehyde
573. Glutaconyl-1-CoA <-> CO2 + Crotonoyl-CoA
   glutaconyl-CoA decarboxylase (EC 7.2.4.5): Acidaminococcus fermentans gcdA (Q06700), gcdB (Q9ZAA6), gcdC (Q9ZAA7), gcdD (Q9ZAA8)
   activators (+): Li+; Na+
   cofactors: Biotin; Biotin methyl ester; N6-D-Biotinyl-L-lysine
574. NAD+ + H2O + 2-Hydroxymuconate semialdehyde <-> NADH + H+ + 2-Hydroxymuconate
575. CO2 + 2-Hydroxymuconate semialdehyde <-> 3-Carboxy-2-hydroxymuconate semialdehyde
576. cis,cis-Muconate <-> (S)-5-Oxo-2,5-dihydrofuran-2-acetate
577. beta-D-Glucose + (Phosphate)n <-> beta-D-Glucose 6-phosphate + (Phosphate)n
578. NADP+ + beta-D-Glucose <-> H+ + NADPH + D-Glucono-1,5-lactone
   glucose 1-dehydrogenase (EC 1.1.1.47): Bacillus subtilis gdh (P12310); Bos taurus; Sulfolobus solfataricus gdh (O93715); Sus scrofa
   inhibitors (-): Glucose 6-phosphate
579. NAD+ + beta-D-Glucose <-> NADH + H+ + D-Glucono-1,5-lactone
   glucose 1-dehydrogenase (EC 1.1.1.47): Anas platyrhynchos; Bacillus subtilis gdh (P12310); Bos taurus; Cavia porcellus; Columba sp.; Gallus gallus; Homo sapiens H6PD (O95479); Lagothrix lagotricha; Mus musculus H6pd (Q8CFX1); Paralabrax clathratus; Pituophis catenifer; Rattus norvegicus; Scomber scombrus; Sulfolobus solfataricus gdh (O93715); Sus scrofa
   inhibitors (-): Glucose 6-phosphate; NADPH
580. O2 + beta-D-Glucose <-> H2O2 + D-Glucono-1,5-lactone
   glucose oxidase (EC 1.1.3.4): Aspergillus niger gox (P13006); Penicillium amagasakiense P81156; Phanerochaete chrysosporium
581. ATP + beta-D-Glucose <-> ADP + beta-D-Glucose 6-phosphate
   glucokinase (EC 2.7.1.2): Rattus norvegicus
582. beta-D-Fructose 6-phosphate + D-Glyceraldehyde 3-phosphate <-> D-Xylulose 5-phosphate + D-Erythrose 4-phosphate
583. beta-D-Fructose 6-phosphate + ATP <-> beta-D-Fructose 1,6-bisphosphate + ADP
   6-phosphofructokinase (EC 2.7.1.11): Rattus norvegicus Pfkm (P47858); Saccharomyces cerevisiae; Trypanosoma cruzi pfk (Q4E657)
   activators (+): AMP; beta-D-Fructose 2,6-bisphosphate
   cofactors: Mg2+
584. beta-D-Fructose 6-phosphate + Diphosphate <-> beta-D-Fructose 1,6-bisphosphate + Phosphate
   diphosphate---fructose-6-phosphate 1-phosphotransferase (EC 2.7.1.90): Thermoproteus tenax pfp (G4RK16)
   cofactors: Mg2+
585. NADP+ + beta-D-Glucose 6-phosphate <-> H+ + NADPH + 6-Phospho-D-glucono-1,5-lactone
   glucose-6-phosphate dehydrogenase (EC 1.1.1.49): Saccharomyces cerevisiae ZWF1 (P11412)
586. beta-D-Glucose 6-phosphate <-> beta-D-Fructose 6-phosphate
587. H2O + 5,10-Methenyltetrahydrofolate <-> H+ + 10-Formyltetrahydrofolate
   methenyltetrahydrofolate cyclohydrolase (EC 3.5.4.9): Oryctolagus cuniculus; Photobacterium phosphoreum folD (P51696); Sus scrofa
   inhibitors (-): ATP; Folate; NAD+; NADP+
588. H2O + 4-Hydroxybenzoyl-CoA <-> Coenzyme A + 4-Hydroxybenzoate
   4-hydroxybenzoyl-CoA thioesterase (EC 3.1.2.23): Arthrobacter sp. fcbC (Q04416); Bacillus halodurans BH1999 (Q9KBC9); Pseudomonas reinekei P56653; Pseudomonas sp. P56653
   palmitoyl-CoA hydrolase (EC 3.1.2.2): Homo sapiens THEM4 (Q5T1C6)
   Thiolester hydrolases (EC 3.1.2): Escherichia coli entH (P0A8Y8)
   inhibitors (-): 4-Hydroxybenzyl-CoA; 4-Hydroxyphenacyl-CoA
589. H+ + NADPH + O2 + Phenol <-> H2O + NADP+ + Catechol
590. O2 + Hydroquinone <-> cis,trans-4-Hydroxymuconic semialdehyde
591. H+ + NADPH + O2 + Hydroquinone <-> H2O + NADP+ + Benzene-1,2,4-triol
   NAD(P)H dehydrogenase (quinone) (EC 1.6.5.2): Kluyveromyces marxianus QOR (Q8NJJ9)
592. ATP + Dihydroxyacetone <-> Glycerone phosphate + ADP
   glycerone kinase (EC 2.7.1.29): Citrobacter freundii dhaK (P45510); Enterococcus faecalis; Klebsiella pneumoniae
   L-erythrulose 1-kinase (EC 2.7.1.209): Pectobacterium atrosepticum lerK (Q6D8V6)
   inhibitors (-): Fructose 1,6-bisphosphate; Glyceraldehyde
593. D-Glyceraldehyde 3-phosphate + H2O + NADP+ <-> H+ + NADPH + 3-Phospho-D-glycerate
   glyceraldehyde-3-phosphate dehydrogenase (NADP+) (EC 1.2.1.9): Apium graveolens Q9SNX8; Arachis hypogaea F8UX79; Clostridium acetobutylicum; Pisum sativum GAPN (P81406); Spinacia oleracea; Streptococcus mutans gapN (Q59931); Thermoproteus tenax gapN (O57693); Triticum aestivum GAPN (Q8LK61); Zea mays GPN1 (Q43272)
   enzyme (EC ): Chlamydomonas reinhardtii
   activators (+): ADP; AMP; Fructose 6-phosphate; Glucose 1-phosphate
   inhibitors (-): 2-Phosphoglycolate; 3-Aminopyridine adenine dinucleotide phosphate; 3-Phosphohydroxypyruvate; D-Erythrose 4-phosphate; Glyceraldehyde; Glycerol 2-phosphate; Hydrazine; L-Glyceraldehyde 3-phosphate; L-alpha-Glycerophosphate; Thionicotinamide adenine dinucleotide phosphate; alpha-Glycerophosphate
594. D-Glyceraldehyde 3-phosphate + Phosphate + NAD+ <-> NADH + H+ + 3-Phospho-D-glyceroyl phosphate
   glyceraldehyde-3-phosphate dehydrogenase (phosphorylating) (EC 1.2.1.12): Entamoeba histolytica EHI_008200;EHI_167320;EHI_187020 (C4LVR9); Geobacillus stearothermophilus gap (P00362); Homo sapiens GAPDH (P04406); Jaculus orientalis P80534; Lactococcus lactis subsp. cremoris; Lactococcus lactis subsp. lactis; Mus musculus Gapdh (P16858); Oncorhynchus mykiss gapdh (O42259); Oryctolagus cuniculus GAPDH (P46406); Oryza sativa GAPC1 (Q0J8A4); Plasmodium falciparum; Rattus norvegicus Gapdh (P04797); Saccharomyces cerevisiae TDH2 (P00358), TDH3 (P00359), TDH1 (P00360); Spinacia oleracea; Streptococcus mutans gapC (Q8DVV3); Streptomyces arenae; Ustilago maydis GAPD (P09317); Zymomonas mobilis gap (P09316)
   glyceraldehyde-3-phosphate dehydrogenase (NAD(P)+) (phosphorylating) (EC 1.2.1.59): Bacillus subtilis gapB (O34425); Methanothermus fervidus gap (P10618); Synechocystis sp.
   glyceraldehyde-3-phosphate dehydrogenase (NADP+) (phosphorylating) (EC 1.2.1.13): Spinacia oleracea GAPB (P12860), GAPA (P19866)
   activators (+): Mg2+
   inhibitors (-): ADP; ADPribose; AMP; ATP; Phosphocreatine
595. D-Glyceraldehyde 3-phosphate + NAD+ + H2O <-> Glycerate 3-phosphate + NADH + H+
   glyceraldehyde-3-phosphate dehydrogenase (NADP+) (EC 1.2.1.9): Thermoproteus tenax gapN (O57693)
   activators (+): AMP; Glucose 1-phosphate
   inhibitors (-): NADPH
596. D-Glyceraldehyde 3-phosphate + D-Fructose 6-phosphate <-> D-Xylulose 5-phosphate + D-Erythrose 4-phosphate
   transketolase (EC 2.2.1.1): Escherichia coli tktA (P27302)
597. D-Glyceraldehyde 3-phosphate <-> Glycerone phosphate
   triose-phosphate isomerase (EC 5.3.1.1): Clostridium perfringens tpiA (Q8XKU1); Deinococcus radiodurans tpiA (Q9RUP5); Entamoeba histolytica TPI (O02611); Equus caballus; Escherichia coli tpiA (P0A858); Gallus gallus TPI1 (P00940); Gemmata obscuriglobus A0A0M3KL18; Helicobacter pylori tpiA (P56076); Homo sapiens TPI1 (P60174); Mus musculus Tpi1 (P17751); Nostoc punctiforme tpiA (B2JA20); Oryctolagus cuniculus TPI1 (P00939); Oryza sativa TPI (P48494); Plasmodium falciparum TPI (Q07412); Rattus norvegicus Tpi1 (P48500); Saccharomyces cerevisiae TPI1 (P00942); Streptomyces coelicolor tpiA (Q9Z520); Sulfolobus solfataricus tpiA (Q97VM8); Trypanosoma P04789, P52270; Trypanosoma brucei brucei P04789; Trypanosoma cruzi P52270; Ustilago maydis UMAG_03299 (A0A0D1DYK6)
   activators (+): Mg2+
   inhibitors (-): 2-Phosphoglycolate; ADP; AMP; ATP; Arsenate; Glycerate 3-phosphate; Phosphoenolpyruvate; Phosphoglycolohydroxamate; sn-Glycerol 3-phosphate
598. D-Glyceraldehyde 3-phosphate + H2O + NADP+ <-> Glycerate 3-phosphate + H+ + NADPH
   glyceraldehyde-3-phosphate dehydrogenase (NADP+) (EC 1.2.1.9): Spinacia oleracea; Streptococcus pyogenes gapN (Q99Z67); Triticum aestivum GAPN (Q8LK61)
   activators (+): Ca2+; K+; Mg2+
   cofactors: Mg2+
599. D-Glyceraldehyde 3-phosphate + H2O + 2 Oxidized ferredoxin <-> 2 H+ + 2 Reduced ferredoxin + 3-Phospho-D-glycerate
   glyceraldehyde-3-phosphate dehydrogenase (ferredoxin) (EC 1.2.7.6): Pyrococcus furiosus
600. NAD+ + S-(Hydroxymethyl)glutathione <-> NADH + H+ + S-Formylglutathione
   alcohol dehydrogenase (EC 1.1.1.1): Branchiostoma lanceolatum Adh3 (Q9NJC3); Danio rerio adh8b (Q7T2J4); Homo sapiens ADH5 (P11766)
   S-(hydroxymethyl)glutathione dehydrogenase (EC 1.1.1.284): Arabidopsis thaliana; Drosophila melanogaster Fdh (P46415); Homo sapiens ADH5 (P11766); Oryctolagus cuniculus
   cofactors: Zn2+
601. Reduced coenzyme F420 + 5,10-Methylenetetrahydromethanopterin <-> Coenzyme F420 + 5-Methyl-5,6,7,8-tetrahydromethanopterin
   5,10-methylenetetrahydromethanopterin reductase (EC 1.5.98.2): Methanopyrus kandleri mer (Q8TXY4)
602. Coenzyme F420 + 5,10-Methylenetetrahydromethanopterin <-> Reduced coenzyme F420 + 5,10-Methenyltetrahydromethanopterin
603. D-Arabino-6-hexulose 3-phosphate <-> D-Fructose 6-phosphate
   6-phospho-3-hexuloisomerase (EC 5.3.1.27): Methylococcus capsulatus
604. H2O + 4-Pyridoxolactone <-> 4-Pyridoxate
605. L-2,4-Diaminobutanoate <-> CO2 + 1,3-Diaminopropane
   diaminobutyrate decarboxylase (EC 4.1.1.86): Vibrio cholerae
   cofactors: Pyridoxal phosphate
606. L-Threonine <-> Glycine + Acetaldehyde
   low-specificity L-threonine aldolase (EC 4.1.2.48): Arabidopsis thaliana THA2 (Q9FPH3); Saccharomyces cerevisiae GLY1 (P37303)
   glycine hydroxymethyltransferase (EC 2.1.2.1): Plasmodium vivax A5K8L9
   cofactors: Pyridoxal phosphate
607. L-Rhamnulose 1-phosphate <-> Glycerone phosphate + L-Lactaldehyde
   rhamnulose-1-phosphate aldolase (EC 4.1.2.19): Escherichia coli rhaD (P32169)
608. H2O + L-Rhamnono-1,4-lactone <-> L-Rhamnonate
609. ATP + Adenylylsulfate <-> ADP + 3'-Phosphoadenylyl sulfate
   adenylyl-sulfate kinase (EC 2.7.1.25): Arabidopsis thaliana APK2 (O49196), APK1 (Q43295), APK4 (Q84JF0), APK3 (Q9SRW7); Homo sapiens PAPSS1 (O43252)
610. NAD+ + H2O + 4-Hydroxybenzaldehyde <-> NADH + H+ + 4-Hydroxybenzoate
   4-hydroxybenzaldehyde dehydrogenase (NADP+) (EC 1.2.1.96): Pseudomonas putida pchA (Q59702)
611. H2O + NADP+ + 4-Hydroxybenzaldehyde <-> H+ + NADPH + 4-Hydroxybenzoate
   4-hydroxybenzaldehyde dehydrogenase (NADP+) (EC 1.2.1.96): Pseudomonas putida pchA (Q59702)
612. H2O + Phosphonoacetate <-> Phosphate + Acetate
613. H2O + Protoanemonin <-> cis-Acetylacrylate
614. meso-2,6-Diaminoheptanedioate <-> L-Lysine + CO2
   diaminopimelate decarboxylase (EC 4.1.1.20): Escherichia coli lysA (P00861); Methanocaldococcus jannaschii lysA (Q58497); Staphylococcus aureus lysA (Q5HG20); Vibrio vulnificus A0A3Q0L347
   inhibitors (-): 1,6-Diaminohexane; 1,7-Diaminoheptane; Adipate; Azelaic acid; Cadaverine; Hexanoate
   cofactors: Pyridoxal phosphate
615. H2O + 2-Hydroxy-6-oxo-6-phenylhexa-2,4-dienoate <-> Benzoate + 2-Hydroxy-2,4-pentadienoate
   2,6-dioxo-6-phenylhexa-3-enoate hydrolase (EC 3.7.1.8): Burkholderia cepacia bphD (Q2VLB9); Burkholderia xenovorans bphD (P47229); Burkholderia xenovorans LB400 bphD (P47229); Mycobacterium tuberculosis hsaD (P9WNH5)
   inhibitors (-): 2,4-Dihydroxy-6-oxo-6-phenylhexa-2,4-dienoate; 2-Hydroxy-3-chloro-6-oxo-6-phenylhexa-2,4-dienoate; 2-Hydroxy-4-chloro-6-oxo-6-phenylhexa-2,4-dienoate
616. NAD+ + Glycolate <-> NADH + H+ + Glyoxylate
   glyoxylate reductase (NADP+) (EC 1.1.1.79): Rattus norvegicus Grhpr (B0BN46); Zea mays
   D-lactate dehydrogenase (EC 1.1.1.28): Lactobacillus delbrueckii subsp. bulgaricus ldhA (P26297); Lactobacillus helveticus P30901
   glycerol-3-phosphate dehydrogenase (NAD+) (EC 1.1.1.8): Oryctolagus cuniculus GPD1 (P08507)
   glyoxylate reductase (EC 1.1.1.26): Saccharomyces cerevisiae; Spinacia oleracea; Thermococcus litoralis gyaR (Q9C4M5); Zea mays
   hydroxypyruvate reductase (EC 1.1.1.81): Hyphomicrobium methylovorum Q59463
   inhibitors (-): 1,4-Dithiothreitol
617. O2 + Glycolate <-> Glyoxylate + H2O2
   (S)-2-hydroxy-acid oxidase (EC 1.1.3.15): Brassica rapa subsp. chinensis; Homo sapiens; Oryza sativa; Zea mays
   cofactors: FAD; Riboflavin-5-phosphate